Pathway figure: Model presented in this study
Paper: Regulatory role of ATF2 in trophoblast ferroptosis via the PI3K/Akt/Nrf2 pathway in gestational diabetes mellitus. Dandan Xia, et al. J Diabetes Investig. 2025 Sep;16(9). PMC12400379, F6

Caption: Schematic representation of the model presented in this study. ATF2 is highly expressed in GDM, which inhibits the PI3K/Akt signaling pathway, inhibits Nrf2 translocation into the nucleus, decreases GPX4 expression, promotes ferroptosis of trophoblast cells, and reduces cell viability
